RPS3 (SGD:S000005122)
GO-CAM causal activity model. Organism: Saccharomyces cerevisiae S288C.

Annotated activities:
- RPS3 has DNA-(apurinic or apyrimidinic site) endonuclease activity [PMID 11561734]
- RPS3 acts in ribosomal small subunit export from nucleus [PMID 22570489]
- RPS3 acts in ribosomal subunit export from nucleus [PMID 16246728]
- RPS3 acts in cytoplasmic translation [PMID 28223523]
- RPS3 has structural constituent of ribosome [PMID 18782943]
Other statements:
- RPS3 (part of 90S preribosome) [PMID 12150911]
- RPS3 (part of cytosolic small ribosomal subunit) [PMID 3533916]
- RPS3 (part of preribosome, small subunit precursor) [PMID 16738661]